ABI5, protein abscisic acid-insensitive 5 (Arabidopsis thaliana)
============================================================

Lipid-related gene in the LIPID MAPS Proteome Database (LMP011076). Gene ID 818199. UniProt Q9SJN0.

Synonyms: ABA INSENSITIVE 5; ABI5; F2H17.12; F2H17_12; GIA1; GROWTH-INSENSITIVITY TO ABA 1
Alternate names: protein abscisic acid-insensitive 5
Summary: Encodes a member of the basic leucine zipper transcription factor family, involved in ABA signalling during seed maturation and germination. The Arabidopsis abscisic acid (ABA)-insensitive abi5 mutants have pleiotropic defects in ABA response, including decreased sensitivity to ABA inhibition of germination and altered expression of some ABA-regulated genes. Comparison of seed and ABA-inducible vegetative gene expression in wild-type and abi5-1 plants indicates that ABI5 regulates a subset of late embryogenesis-abundant genes during both developmental stages.
Disruption Phenotype: Exhibits abscisic acid (ABA) insensitivity. {ECO:0000269 PubMed:10929936}.
Function: Participates in ABA-regulated gene expression during seed development and subsequent vegetative stage by acting as the major mediator of ABA repression of growth. Binds to the embryo specification element and the ABA-responsive element (ABRE) of the Dc3 gene promoter and to the ABRE of the Em1 and Em6 genes promoters. Can also trans-activate its own promoter, suggesting that it is autoregulated. Plays a role in sugar-mediated senescence. {ECO:0000269 PubMed:11287670, ECO:0000269 PubMed:12000684, ECO:0000269 PubMed:12084834, ECO:0000269 PubMed:12177466, ECO:0000269 PubMed:12410810, ECO:0000269 PubMed:12434021, ECO:0000269 PubMed:15118859, ECO:0000269 PubMed:16247556, ECO:0000269 PubMed:16463099}.
Induction: Up-regulated by drought, salt, abscisic acid (ABA) and glucose or 2-deoxy-glucose (2DG). Autoregulated. Positively regulated by the light-signaling component HY5. {ECO:0000269 PubMed:11287670, ECO:0000269 PubMed:12177466, ECO:0000269 PubMed:12376636, ECO:0000269 PubMed:12970489, ECO:0000269 PubMed:16463099, ECO:0000269 PubMed:18332440}.
Ptm: Phosphorylated by SRK2D and SRK2I in vitro. {ECO:0000269 PubMed:11287670, ECO:0000269 PubMed:12410810, ECO:0000269 PubMed:12434021, ECO:0000269 PubMed:17307925}.
Ptm: Ubiquitinated. AFP1, KEG and RPN10 mediate its proteasome- dependent degradation. Its stability or degradation plays a central role in abscisic acid response. Sumoylated at Lys-391 by SIZ1. Sumoylation protects ABI5 from proteasome degradation, attenuating ABA signaling and sensitivity to ABA. {ECO:0000269 PubMed:19276109}.
Similarity: Belongs to the bZIP family. ABI5 subfamily. {ECO:0000305}.
Similarity: Contains 1 bZIP (basic-leucine zipper) domain. {ECO:0000255 PROSITE-ProRule:PRU00978}.
Subcellular Location: Nucleus {ECO:0000255 PROSITE- ProRule:PRU00978, ECO:0000269 PubMed:12410810}.
Subunit: DNA-binding homodimer. DNA-binding heterodimer with AREB3/DPBF3 or EEL/DPBF4. Interacts with ABI3, KEG, the mediator subunit MED25, and the AFP proteins AFP1, AFP2, AFP3 and AFP4. {ECO:0000269 PubMed:11489176, ECO:0000269 PubMed:12569131, ECO:0000269 PubMed:16247556, ECO:0000269 PubMed:17194765, ECO:0000269 PubMed:18484180, ECO:0000269 PubMed:22822206}.
Tissue Specificity: Predominantly expressed in seeds. {ECO:0000269 PubMed:10760247, ECO:0000269 PubMed:12376636}.
KEGG pathways: Plant hormone signal transduction
GO function: sequence-specific DNA binding (IEA); sequence-specific DNA binding transcription factor activity (ISS)
GO process: abscisic acid-activated signaling pathway (IEA); negative regulation of seed germination (IMP); positive regulation of transcription, DNA-templated (IDA); regulation of transcription, DNA-templated (IMP); response to abscisic acid (IMP); response to chitin (IEP); response to gibberellin (IEP); response to salt stress (IEP); response to water deprivation (IEP); seed development (IMP); seed germination (IEP); sugar mediated signaling pathway (TAS); transcription, DNA-templated (IEA)
GO component: nucleus (IDA)
Domains: Basic-leucine zipper domain